Pathway figure: Molecular hierarchical regulation of apoptosis, calcium, the UPR and autophagy by the BCL-2 family of proteins
Paper: BCL-2 family: integrating stress responses at the ER to control cell demise. Philippe Pihán, et al. Cell Death Differ. 2017 Sep;24(9):1478-1487. PMC5563989, F4
Possible Homo sapiens genes, matched automatically to the figure's text: BCL2, TMBIM6, BAK1, BAX, BBC3, BCL2L11, BAD, MEOX2, MAPK8, MAPK9, MAPK10, BECN1

Caption: Molecular hierarchical regulation of apoptosis, calcium, the UPR and autophagy by the BCL-2 family of proteins. Different pro- and anti-apoptotic members of the BCL-2 family regulate apoptosis, ER calcium homeostasis, the UPR and autophagy by a complex network of protein–protein interactions with different functional hierarchical organizations. (a) In a combined model of apoptosis regulation by the BCL-2 family, BH3-only activators may directly engage BAX or BAK, causing their homo-oligomerization and MOMP. Anti-apoptotic proteins of the BCL-2 family bind to and sequester activator BH3-only proteins, inhibiting cell death. This inhibitory function may be reversed by sensitizer BH3-only proteins. (b) At the ER membrane, anti-apoptotic BCL-2 interacts with IP3R inhibiting its calcium leak channel activity, leading to low transient calcium release and improved mitochondrial bioenergetics. This inhibition may be antagonized by BAX, BAK and proapoptotic BH3-only proteins, increasing ER-to-mitochondrial calcium transfer and triggering mPTP-driven necrosis/apoptosis. Additionally, BI-1 also interacts with and blocks IP3R, probably downstream of BCL-2 proteins. (c) BAX, BAK, BCL-2 and BH3-only proteins BIM and PUMA activate IRE1α signaling upon ER stress. Interestingly, this function depends on the formation of a protein complex between BIM/PUMA and BCL-2, and can be inhibited by BAD or the BH3 mimetics ABT-737. BI-1 inhibits IRE1α and BAX/BAK. (d) Anti-apoptotic proteins of the BCL-2 family inhibit autophagy through the interaction with Beclin-1. BH3-only proteins or ABT-737 may displace this inhibitory interaction, releasing Beclin-1 and inducing autophagy. Interestingly, the IRE1α/JNK pathway may also induce autophagy through the phosphorylation and inhibition of BCL-2
